Relations of Homo sapiens GPX1 in PhosphoSitePlus, through Pathway Commons

GPX1 has its phosphorylation controlled by ABL1 [PMID 12893824]; ABL2 [PMID 12893824].